Pathway: 5-phospho-alpha-D-ribose 1-diphosphate biosynthesis
Organism: Parasynechococcus marenigrum (strain WH8102)

Class: Metabolic intermediate biosynthesis

Sub-pathway: 5-phospho-alpha-D-ribose 1-diphosphate from D-ribose 5-phosphate (route I)
Step 1 of 1: Ribose-phosphate pyrophosphokinase, gene prs (SYNW0966), UniProt Q7U7L5, EC 2.7.6.1
  D-ribose 5-phosphate + ATP = 5-phospho-alpha-D-ribose 1-diphosphate + AMP + H(+) [RHEA:15609]
  Cofactors: Mg(2+)
  Location: Cytoplasm
  Evidence for the pathway: by sequence model
